# CJA_1242 - Oceanospirillales/Alteromonadales

Organism: Oceanospirillales/Alteromonadales
Source: RegPrecise 3
Regulator type: Transcription factor
Genomes: Alcanivorax borkumensis SK2 (3 genes); Cellvibrio japonicus Ueda107 (3 genes)
Most common sites: ACTTGTGTACAACC, ACTTGTATCCAAGA

Regulated gene orthologs, most conserved first:
- uahA (Allophanate hydrolase (EC 3.5.1.54)/urea amidolyase): 2 of 2 genomes (ABO_2506, CJA_1244)
- CJA_1242 (Transcriptional regulator, GntR family): 2 of 2 genomes (ABO_2508, CJA_1242)
- ureA (Urea carboxylase/Allophanate hydrolase subunit 2): 1 of 2 genomes (CJA_1243)

Regulator family: GntR/Others
